Propanoyl-CoA metabolism
KEGG network element N00842, Homo sapiens
Type: Reference

[Definition]
Propanoyl-CoA -- (PCCA+PCCB) >> MCEE >> MMUT -> Succinyl-CoA

[Steps]
1) Propanoyl-CoA is converted or moved to Succinyl-CoA by (PCCA+PCCB), then MCEE, then MMUT.

[Metabolites]
* Propanoyl-CoA (C00100)
* Succinyl-CoA (C00091)

[Genes]
* PCCA; propionyl-CoA carboxylase subunit alpha (GeneID 5095)
* PCCB; propionyl-CoA carboxylase subunit beta (GeneID 5096)
* MCEE; methylmalonyl-CoA epimerase (GeneID 84693)
* MMUT; methylmalonyl-CoA mutase (GeneID 4594)

[Network maps]
* Valine, leucine and isoleucine degradation (nt06024)

[Pathways]
* Valine, leucine and isoleucine degradation (hsa00280)
